ADSS1
Organism: Homo sapiens
Identifier: Q8N142
Protein name: Adenylosuccinate synthetase isozyme 1

Regulation collected from pathway and interaction resources:
1. HIF1A (Hypoxia-inducible factor 1-alpha) regulates transcription of ADSS1 [HTRIdb; PMID 19828020]

Intercellular roles and location: intracellular